Nafoxidine
Homo sapiens, Comparative Toxicogenomics Database, MeSH D009256

Interactions in context:
- Nafoxidine inhibits the reaction [16 alpha-iodoestradiol binds to ESR1 protein] (PMID 9048584)
